Regulator: ATP synthase
Type: complex
Organism: Homo sapiens
Identifier: SIGNOR-C264
Members: ATP5PD, ATP5MG, MT-ATP8, ATP5MC1, ATP5F1B, ATP5PF, ATP5PB, ATP5F1A, ATP5F1D, ATP5F1C, ATP5PO, ATP5ME, ATP5IF1

Targets:
1. ATP synthase (complex) up-regulates the quantity of ATP (small molecule) by chemical modification. PMID 21874297